Subunit: NUDT22
Organism: Homo sapiens

Complexes listed under this subunit:
NUDT22 x2 [PDB; PDB:5lou, PDB:5lor]